PTP1 (SGD:S000002389)
Organism: Saccharomyces cerevisiae S288C
Type: Gene Ontology causal activity model

Annotated activities:
- PTP1 acts in invasive growth in response to glucose limitation [mutant phenotype: PMID 21460040]
- PTP1 acts in pseudohyphal growth [mutant phenotype: PMID 21460040]
- PTP1 has protein tyrosine phosphatase activity [direct assay: PMID 1649172]
Other statements:
- PTP1 (located in cytoplasm) [high throughput direct assay: PMID 14562095]
- PTP1 (located in mitochondrion) [high throughput direct assay: PMID 14576278]